Compound: Oligouronide with 4-deoxy-alpha-L-erythro-hex-4-enopyranuronosyl group
KEGG compound C05392

Properties:
  Formula: C6H8O6(C6H8O6)n

Reactions:
  (Alginate)n <=> Oligouronide with 4-deoxy-alpha-L-erythro-hex-4-enopyranuronosyl group (R03706, EC 4.2.2.11, 4.2.2.3)

Pathways:
  Fructose and mannose metabolism (map00051)
  Metabolic pathways (map01100)

Comment:
  Delta-Dimer (n=1)

Cross-references:
  PubChem: 7762
  ChEBI: 7765
